(3S)-3-Hydroxycyclocitral (cpd20978) in ModelSEED biochemistry

formula C10H16O2, charge 0, mass 168.0; SMILES CC1=C(C=O)C(C)(C)C[C@H](O)C1; InChIKey SWPMTVXRLXPNDP-MRVPVSSYSA-N

Synonyms: (3S)-hydroxy-beta-cyclocitral; (4R)-4-hydroxy-2,6,6-trimethylcyclohex-1-ene-1-carbaldehyde; 3beta-hydroxy-beta-cyclocitral

KEGG C19731; MetaCyc CPD-8661; ChEBI 53167

Formed in:
- 2 O2 + Zeaxanthin => Crocetin dialdehyde + 2 (3S)-3-Hydroxycyclocitral (rxn16445, EC 1.13.11.84, 1.14.99.42)
- O2 + 3beta-hydroxy-8'-apo-beta-carotenal => Crocetin dialdehyde + (3S)-3-Hydroxycyclocitral (rxn42327)
- O2 + Zeaxanthin => (3S)-3-Hydroxycyclocitral + 3beta-hydroxy-8'-apo-beta-carotenal (rxn48013)
Consumed in:
- (3S)-3-Hydroxycyclocitral + UDP-GLUCOSE <=> UDP + H+ + Picrocrocin (rxn24954, EC 2.4.1.-)
- UDP-glucose + (3S)-3-Hydroxycyclocitral <=> UDP + H+ + Picrocrocin (rxn37360, EC 2.4.1.-)